# SLC30A4
Type: protein
Organism: Homo sapiens
Identifier: O14863
Protein name: Probable proton-coupled zinc antiporter SLC30A4

Targets:
SLC30A4 is a component of ZNT1-ZNT4 proton-coupled zinc antiporter complex (complex). PMID 29048339
SLC30A4 is a component of ZNT2-ZNT4 proton-coupled zinc antiporter complex (complex). PMID 29048339
SLC30A4 is a component of ZNT3-ZNT4 proton-coupled zinc antiporter complex (complex). PMID 29048339
SLC30A4 is a component of ZNT4-ZNT10 proton-coupled zinc antiporter complex (complex). PMID 29048339